Gene list: ORGANIC_SOLUTE_COTRANSPORTERS_ADENYLATE_TRANSLOCATOR_(BRITTLE-1)-LIKE_FAMILY
Species: Arabidopsis thaliana
Database: PlantGSEA
Description: Organic Solute Cotransporters ,Adenylate translocator (brittle-1)-like family
Collection: other

Genes (11):
AT1G14560, TAAC, AT3G53940, AT3G51870, AT2G37890, AT4G26180, AT3G21390, AT3G55640, SHS1, AT5G64970, AT3G20240
